BYSL: innate immunity interactions
Curated in InnateDB. Organism: Homo sapiens.

APP physically associates with BYSL (physical association). protein array, PMID 21832049